Aflatoxin B1 aldehyde reductase member 2 (gene AKR7A2, UniProt Q8CG76, HMDBP13349); also called Succinic semialdehyde reductase, SSA reductase

Organism: Mus musculus
EC: 1.1.1.n11
Specific function: Catalyzes the NADPH-dependent reduction of succinic semialdehyde to gamma-hydroxybutyrate. May have an important role in producing the neuromodulator gamma-hydroxybutyrate (GHB). Has broad substrate specificity. Can reduce the dialdehyde protein-binding form of aflatoxin B1 (AFB1) to the non-binding AFB1 dialcohol. May be involved in protection of liver against the toxic and carcinogenic effects of AFB1, a potent hepatocarcinogen (By similarity).
Domains: Aldo_ket_red (PF00248)

Pathways:
Metabolism of xenobiotics by cytochrome P450 (map00980)

Associated metabolites:
Dialdehyde

Gene Ontology:
Biological process: doxorubicin metabolic process; daunorubicin metabolic process
Cellular component: cytoplasm; nuclear envelope; Golgi apparatus; mitochondrion; cytosol
Molecular function: alditol:NADP+ 1-oxidoreductase activity; phenanthrene-9,10-epoxide hydrolase activity; D-threo-aldose 1-dehydrogenase activity

References:
PMID 15489334, PMID 16141072, PMID 12071861, PMID 12879023, PMID 21183079, PMID 19468303, PMID 17242355, PMID 23806337, PMID 12123834, PMID 23576753, PMID 16460003